Eftud2: innate immunity interactions
Curated in InnateDB. Organism: Mus musculus.

- Eed interacts with Eftud2 (physical association). coimmunoprecipitation, stem cell, embryo, PMID 24457600; affinity chromatography technology, PMID 24457600